One subsystem of Published model mus_musculus, a genome-scale metabolic model of an organism that the file does not name: 11 reactions.
The model file names no subsystems; reactions are grouped by the subsystem or pathway that their identifiers have in BiGG, VMH, KEGG or MetaCyc, so a group may be only a fragment of its pathway.

- UDP-D-galactose + (Gal)3(GalNAc)1(Glc)1(GlcNAc)1(Cer)1 ⇌ UDP + (Gal)4(GalNAc)1(Glc)1(GlcNAc)1(Cer)1 in the cytosol. R05903, no gene assigned.
- (Gal)4(GalNAc)1(Glc)1(GlcNAc)1(Cer)1 + GDP-L-fucose ⇌ GDP + (Gal)4(GalNAc)1(Glc)1(GlcNAc)1(LFuc)1(Cer)1 in the cytosol. R05904, no gene assigned.
- UDP-D-galactose + Lactosylceramide → UDP + Globotriaosylceramide in the cytosol. R05960, no gene assigned.
- H2O + Globotriaosylceramide ⇌ alpha-D-Galactose + Lactosylceramide in the cytosol. R05961, no gene assigned.
- Globotriaosylceramide + UDP-N-acetyl-D-galactosamine → UDP + Globoside in the cytosol. R05962, no gene assigned.
- H2O + Globoside ⇌ N-Acetyl-D-galactosamine + Globotriaosylceramide in the cytosol. R05963_c, no gene assigned.
- H2O + IV3GalNAca-Gb4Cer ⇌ N-Acetyl-D-galactosamine + Globoside in the cytosol. R05966, no gene assigned.
- UDP-D-galactose + Globoside → UDP + Galactosylgloboside in the cytosol. R05964, no gene assigned.
- CMP-N-acetylneuraminate + Galactosylgloboside → CMP + Monosialylgalactosylgloboside in the cytosol. R05967, no gene assigned.
- Galactosylgloboside + GDP-L-fucose → GDP + Globo-H in the cytosol. galactoside 2-alpha-L-fucosyltransferase / xyloglucan alpha-(1,2)-fucosyltransferase (FUT1) (FT1), no gene assigned.
- Globoside + UDP-N-acetyl-D-galactosamine → UDP + IV3GalNAca-Gb4Cer in the cytosol. R05965, no gene assigned.

Subsystem: Glycosphingolipid biosynthesis - globo series